Koduru2022 - Lactococcus lactis subsp. lactis IL1403 (BioModels MODEL2210190010): Exchange
Organism: Lactococcus lactis
127 reactions.

reaction | equation | compartment | EC | gene rule | PMID
biomass: biomass equation LLA specific | 0.0064 Polysaccharide units Lactis specific + 0.00074 DNA composition lactis specific + 0.00015 Lipoteichoic acid n16 with 0 38 ala and 062 gal + 0.119 peptidoglycan + 0.004201 Protein for biomass lactis specific v3 + 0.00329 RNA biosynthesis lactis + 39.4 ATP + 0.000138 Cardiolipin lactis specific + 0.0002 Coenzyme_A + 9.6e-05 diglucosyl 1 2 diacylglycerol + 39.4 H2O + 1.3e-05 1 lysyl phosphatidyl glycerol lactis specific + 1.3e-05 monoglucosyl 1 2 diacylglycerol + 0.002 Nicotinamide adenine dinucleotide + 6.1e-05 Phospatidylglycerol Lactis specific + 1e-05 5 6 7 8 Tetrahydrofolate + 1e-05 Thiamine_diphosphate + 0.0002 Undecaprenyl_diphosphate → 39.4 ADP + 39.4 H + 39.4 Phosphate | cytoplasm | - | - | -
Boundary reactions, extracellular, leaves the system: 2 Aminoethyl phosphonate; 2 hydroxy 3 methyl butanoate; 2 hydroxy 3 methyl pentanoate; L 2 hydroxyisocaproate; 2 methyl butanoic acid; 2_Methylbutanal; 2 methylpropanoic acid; 3 methylbutanoic acid; 3_methylbutanal; 4_Aminobutanoate; Acetate; Acetaldehyde; N Acetyl D galactosamine; N Acetyl D glucosamine; N Acetyl D mannosamine; (R)-Acetoin; 2_Oxoglutarate; D-Alanine; (R,R)-2,3-Butanediol; Benzaldehyde; cellobiose; Methanethiol; Choline; Citrate; CO2; Dihydroxyacetone; Diacetyl; Deoxyribose; Ethanol; Folate; Formate; D_Fructose; D_Galactose; Galactitol; Glycolaldehyde; D_Gluconate; Glycine_betaine; sn Glycerol 3 phosphate; Glycerol; Hypoxanthine; L_Lactate; Lactose; L_Malate; Maltose; D_Mannose; D_Methionine; D_Mannitol; NMN; O2; L_Ornithine; Phenylacetaldehyde; Phenylethyl_alcohol; Diphosphate; Putrescine; Pyruvate; D_Ribose; D-Sorbitol; D-Serine; Sulfate; Spermidine; Succinate; Sucrose; Trehalose; Uracil; Raffinose; xyloside; D-Glucosamine; Arabinose; D-Xylose; Chtn c; N-Acetylmuramate; Starch; Mannotriose (beta-1,4); Kestose (2 fru, 1 glc inulin-type fructo-oligosaccharide); octa; Decanoate (n-C10:0); Dodecanoate (n-C12:0); ttdca; Hexadecanoate (n-C16:0); Hexadecenoate (n-C16:1); ocdca; ocdcea.
Boundary reactions, extracellular, both ways: 4_Aminobenzoate; Adenine; Fe2; Fe3; D-Glucose; Guanine; H2O; Hydrogen_sulfide; H; Mn2; Ammonium; Orotate; Phosphate; Thymidine; Xanthine; Zinc; L_Alanine; L_Arginine; L_Asparagine; L_Aspartate; L_Cysteine; L_Glutamine; L_Glutamate; Glycine; L_Histidine; L_Isoleucine; Inosine; L_Leucine; L_Lysine; L_Methionine; L_Phenylalanine; L_Proline; L_Serine; L_Threonine; L_Tryptophan; L_Tyrosine; L_Valine; Nicotinate; (R)-Pantothenate; Riboflavin; Thiamin.
Boundary reactions, cytoplasm, leaves the system: 4,5-dihydroxy-2,3-pentanedione; X; arabinan complex (Mtb).